# TOM1
Organism: Homo sapiens

Complexes listed under this subunit:
TOM1 x2 [PDB; PDB:1elk]
HT_DM_Cluster279: TOM1, TOM1L2, CUEDC1 [Compleat; PMID 22036573]